MNXR173428: acyl-CoA:malonyl-CoA C-acyltransferase(decarboxylating, oxoacyl- and enoyl-reducing)

Reaction: NADH + acetyl-CoA + malonyl-CoA + NADPH = Long-chain acyl-CoA + CO2 + NADP(+) + CoA + NAD(+) + H2O
Not balanced or not checked.
Compounds:
- NADH (MNXM10; chebi:57945), C21H27N7O14P2, charge -2, SMILES NC(=O)C1=CN([C@@H]2O[C@H](COP(=O)([O-])OP(=O)([O-])OC[C@H]3O[C@@H](N4C=NC5=C4N=CN=C5N)[C@H](O)[C@@H]3O)[C@@H](O)[C@H]2O)C=CC1
- acetyl-CoA (MNXM1104266; chebi:57288), C23H34N7O17P3S, charge -4, SMILES CC(=O)SCCNC(=O)CCNC(=O)[C@H](O)C(C)(C)COP(=O)([O-])OP(=O)([O-])OC[C@H]1O[C@@H](N2C=NC3=C2N=CN=C3N)[C@H](O)[C@@H]1OP(=O)([O-])[O-]
- malonyl-CoA (MNXM1106093; chebi:57384), C24H33N7O19P3S, charge -5, SMILES CC(C)(COP(=O)([O-])OP(=O)([O-])OC[C@H]1O[C@@H](N2C=NC3=C2N=CN=C3N)[C@H](O)[C@@H]1OP(=O)([O-])[O-])[C@@H](O)C(=O)NCCC(=O)NCCSC(=O)CC(=O)[O-]
- NADPH (MNXM738702; chebi:57783), C21H26N7O17P3, charge -4, SMILES NC(=O)C1=CN([C@@H]2O[C@H](COP(=O)([O-])OP(=O)([O-])OC[C@H]3O[C@@H](N4C=NC5=C4N=CN=C5N)[C@H](OP(=O)([O-])[O-])[C@@H]3O)[C@@H](O)[C@H]2O)C=CC1
- Long-chain acyl-CoA (MNXM1106157; seedM:cpd12196)
- CO2 (MNXM13; chebi:16526), CO2, charge 0, SMILES O=C=O
- NADP(+) (MNXM5; chebi:58349), C21H25N7O17P3, charge -3, SMILES NC(=O)C1=CC=C[N+]([C@@H]2O[C@H](COP(=O)([O-])OP(=O)([O-])OC[C@H]3O[C@@H](N4C=NC5=C4N=CN=C5N)[C@H](OP(=O)([O-])[O-])[C@@H]3O)[C@@H](O)[C@H]2O)=C1
- CoA (MNXM727276; chebi:57287), C21H32N7O16P3S, charge -4, SMILES CC(C)(COP(=O)([O-])OP(=O)([O-])OC[C@H]1O[C@@H](N2C=NC3=C2N=CN=C3N)[C@H](O)[C@@H]1OP(=O)([O-])[O-])[C@@H](O)C(=O)NCCC(=O)NCCS
- NAD(+) (MNXM8; chebi:57540), C21H26N7O14P2, charge -1, SMILES NC(=O)C1=CC=C[N+]([C@@H]2O[C@H](COP(=O)([O-])OP(=O)([O-])OC[C@H]3O[C@@H](N4C=NC5=C4N=CN=C5N)[C@H](O)[C@@H]3O)[C@@H](O)[C@H]2O)=C1
- H2O (WATER; mnx:WATER), H2O, charge 0, SMILES [H]O[H]
EC numbers: 2.3.1.86 (fatty-acyl-CoA synthase system)

The same reaction in each source database:
- ModelSEED rxn15530 (acyl-CoA:malonyl-CoA C-acyltransferase(decarboxylating, oxoacyl- and enoyl-reducing); R05190): NADH + NADPH + Acetyl-CoA + H+ + Malonyl-CoA = H2O + NAD + NADP + CoA + CO2 + Long-chain acyl-CoA
